S-methyl-5-thio-α-D-ribose 1-phosphate degradation II

Source: MetaCyc pathway diagram

Identifier: PWY-7174

Processes:
1. 5-MTR-1-P => 5-(methylthio)ribulose 1-phosphate
   catalysed by: MtnA; AT2G05830
2. 5-(methylthio)ribulose 1-phosphate => 1-(methylthio)xylulose 5-phosphate
   catalysed by: Rlp
3. A(H2) + 1-(methylthio)xylulose 5-phosphate => methanethiol + 1-deoxy-D-xylulose 5-phosphate + A
   catalysed by: A2000
4. O-acetyl-L-homoserine + methanethiol => acetate + met + H+
   catalysed by: Oah; O-acetyl-L-homoserine sulfhydrylase (needs or is activated by PLP) (inhibited by met)
